Organism: Homo sapiens
Category: Metabolite Pathway / Drug Action

Description:
Anileridine (also known as Leritine) is analgesic that can bind to mu-type opioid receptor to activate associated G-protein in the sensory neurons of central nervous system (CNS), which will reduce the level of intracellular cAMP by inhibiting adenylate cyclase. The binding of anileridine will eventually lead to reduced pain because of decreased nerve conduction and release of neurotransmitter. Hyperpolarization of neuron is caused by inactivation of calcium channels and activation of potassium channels via facilitated by G-protein.

Proteins:
Sodium/potassium-transporting ATPase subunit alpha-3 (ATP1A3, P13637); Alpha-1A adrenergic receptor (ADRA1A, P35348); Glutamate [NMDA] receptor subunit 3A (GRIN3A, Q8TCU5); Sodium channel subunit beta-1 (SCN1B, Q07699); ATPase, (Na+)/K+ transporting, beta 4 polypeptide (B7ZKV8); Beta-endorphin (POMC, P01203); Sodium channel protein type 10 subunit alpha (SCN10A, Q9Y5Y9); Sodium/potassium-transporting ATPase subunit gamma (FXYD2, P54710); Sodium/potassium-transporting ATPase subunit beta-3 (ATP1B3, P54709); Sodium-dependent noradrenaline transporter (SLC6A2, P23975); Neuroendocrine convertase 2 (PCSK2, P16519); Neuronal acetylcholine receptor subunit alpha-4 (CHRNA4, P43681); Pro-opiomelanocortin (POMC, P01189); D(1A) dopamine receptor (DRD1, P21728); Neuronal acetylcholine receptor subunit beta-2 (CHRNB2, P17787); Sodium-dependent serotonin transporter (SLC6A4, P31645); Sodium/potassium-transporting ATPase subunit beta-1 (ATP1B1, P05026); Sodium/potassium-transporting ATPase subunit beta-2 (ATP1B2, P14415); Sodium/potassium-transporting ATPase subunit alpha-4 (ATP1A4, Q13733); Sodium/potassium-transporting ATPase subunit alpha-1 (ATP1A1, P05023); Voltage-dependent calcium channel subunit alpha-2/delta-2 (CACNA2D2, Q9NY47); Sodium-dependent dopamine transporter (SLC6A3, Q01959); Voltage-dependent P/Q-type calcium channel subunit alpha-1A (CACNA1A, O00555); Mu-type opioid receptor (OPRM1, P35372); Glutamate [NMDA] receptor subunit zeta-1 (GRIN1, Q05586); 5-hydroxytryptamine receptor 1A (HTR1A, P08908); Voltage-dependent L-type calcium channel subunit beta-1 (CACNB1, Q02641); Kv channel-interacting protein 2 (KCNIP2, Q9NS61); Glutamate [NMDA] receptor subunit epsilon-1 (GRIN2A, Q12879); Potassium voltage-gated channel subfamily D member 2 (KCND2, Q9NZV8); Sodium/potassium-transporting ATPase subunit alpha-2 (ATP1A2, P50993)

Metabolites:
Adenosine diphosphate; Adenosine triphosphate; Anileridine; Calcium; Dopamine; Norepinephrine; Phosphate; Potassium; Serotonin; Sodium; Water

Steps:
1. Transport: Potassium [Cytoplasm] => Potassium [Extracellular Space]; transporter: Nicotinic Acetylcholine Receptor (CHRNB2, CHRNA4), Voltage Gated Potassium Channel (KCND2, KCNIP2)
2. Transport: Sodium [Extracellular Space] => Sodium [Cytoplasm]; transporter: Sodium channel (SCN10A, SCN1B), Nicotinic Acetylcholine Receptor (CHRNB2, CHRNA4)
3. Transport: Calcium [Extracellular Space] => Calcium [Cytoplasm]; transporter: L type Calcium channel (CACNA2D2, CACNB1, CACNA1A), Nicotinic Acetylcholine Receptor (CHRNB2, CHRNA4), Glutamate receptor ionotropic (GRIN3A, GRIN2A, GRIN1)
4. Transport: Norepinephrine => Norepinephrine [Extracellular Space]
5. Transport: Sodium [Extracellular Space] + Norepinephrine [Extracellular Space] => Norepinephrine + Sodium; transporter: Sodium-dependent noradrenaline transporter (SLC6A2)
6. Transport: Serotonin => Serotonin [Extracellular Space]
7. Transport: Sodium [Extracellular Space] + Serotonin [Extracellular Space] => Serotonin + Sodium; transporter: Sodium-dependent serotonin transporter (SLC6A4)
8. Transport: Sodium [Extracellular Space] + Dopamine [Extracellular Space] => Dopamine + Sodium; transporter: Sodium-dependent dopamine transporter (SLC6A3)
9. Transport: Dopamine => Dopamine [Extracellular Space]
10. Adenosine triphosphate [Neuron, Cytoplasm] + Water [Neuron, Cytoplasm] + 3 Sodium [Neuron, Cytoplasm] + 2 Potassium [Neuron, Extracellular Space] => Adenosine diphosphate [Neuron, Cytoplasm] + Phosphate [Neuron, Cytoplasm] + 3 Sodium [Neuron, Extracellular Space] + 2 Potassium [Neuron, Cytoplasm]; catalysed by Sodium/potassium ATPase (ATP1A3, ATP1A2, FXYD2, ATP1B3, ATP1A4, ATP1B2, ATP1B1, ATP1A1) in Cell Membrane; EC 3.6.3.9
11. Pro-opiomelanocortin (POMC) => Beta-endorphin (POMC); catalysed by Neuroendocrine convertase 2 (PCSK2); EC 3.4.21.94
12. Transport: Beta-endorphin (POMC) => Beta-endorphin (POMC) [Extracellular Space]

Regulation:
Activation (+): Norepinephrine activation of Alpha-1A adrenergic receptor; Alpha-1A adrenergic receptor (ADRA1A) [Cell Membrane]; Norepinephrine [Extracellular Space]
Activation (+): Dopamine activation of dopamine receptor; Dopamine [Extracellular Space]; D(1A) dopamine receptor (DRD1) [Cell Membrane]
Activation (+): Beta-Endorphin activation of Mu-Type Receptor; Beta-endorphin (POMC) [Extracellular Space]; Mu-type opioid receptor (OPRM1) [Cell Membrane]
Activation (+): Serotonin activate of 5-hydroxytryptamine receptor 1A; 5-hydroxytryptamine receptor 1A (HTR1A) [Cell Membrane]; Serotonin [Extracellular Space]
Activation (+): Anileridine activation of Mu-type opioid receptor; Mu-type opioid receptor (OPRM1); Anileridine

Linked pathways:
Anileridine activation of Mu-type opioid receptor; Beta-Endorphin activation of Mu-Type Receptor; Serotonin activate of 5-hydroxytryptamine receptor 1A; Norepinephrine activation of Alpha-1A adrenergic receptor; Dopamine activation of dopamine receptor

References:
PMID 6310562, PMID 2841104, PMID 7905839, PMID 7957926, PMID 7891175, PMID 11176968, PMID 10049321, PMID 8898206, PMID 1385409, PMID 1309651, PMID 7916667, PMID 9880589, PMID 10766861, PMID 10762351, PMID 9839820, PMID 16641997, PMID 21248752, PMID 7851891

Pathway: Anileridine Action Pathway (SMP0000674, PW000651)